OptFlux repository model iCM925: Lysine biosynthesis /// Pyruvate metabolism
Organism: an organism that the file does not name
1 reaction and 2 genes.

1. Homocitrate synthase
   accoa + akg + h2o => coa + h + hcit  (cytoplasm)
   Genes: Cbei_0069 or Cbei_2012

Genes: Cbei_0069, Cbei_2012